Pathway figure: Novel Strategies against Hepatocellular Carcinoma through Lipid Metabolism
Paper: Novel Strategies against Hepatocellular Carcinoma through Lipid Metabolism. Yuanyuan Yang, et al. Oncol Res. 2025;33(11). PMC12573190, F2
Possible Homo sapiens genes, matched automatically to the figure's text: PDK4, TUFT1, CREB1, LPL, FASN, ACSL4, METTL5, DNMT1, ACSM5, ACLY, EGFR, ACOT9

Caption: Metabolic pathways of fatty acid in HCC (by Figdraw 2.0). Fatty acid catabolism critically regulates metabolic reprogramming throughout hepatocarcinogenesis. The initial flux-controlling step, mediated by mitochondrial outer membrane-bound CPT1, catalyzes acyl-CoA conversion to acylcarnitine—essential for mitochondrial acyl-CoA import. In contrast, medium/short-chain acyl-CoAs diffuse freely across the inner membrane. Subsequent carnitine/acylcarnitine translocase-facilitated transport delivers acylcarnitine to the matrix, where CPT2 regenerates acyl-CoA. Cytosolic ACLY converts TCA cycle-derived citrate to acetyl-CoA, which ACC1 carboxylates into malonyl-CoA—the cytoplasmic rate-limiting precursor. FAS then condenses 7 malonyl-CoA molecules yielding palmitate, fueling ATP/NADH production via mitochondrial β-oxidation and TCA cycling. CD147, Cluster of Differentiation 147; SREBP1, sterol regulatory element-binding protein 1; ACC, Acetyl-CoA Carboxylase; ACLY, ATP Citrate Lyase; FASN, Fatty Acid Synthase; SCD1, Stearoyl-CoA Desaturase 1; LPL, Lipoprotein Lipase; CREB1, cAMP Responsive Element Binding Protein 1; LACD, Long-chain acyl-CoA dehydrogenase; ACS, Acyl-CoA Synthetase; MCAD, Medium Chain Acyl-CoA Dehydrogenase; Acot9, Acyl-CoA Thioesterase 9; CPT2, Carnitine Palmitoyl Transferase 2; CPT1, Carnitine Palmitoyl Transferase 1; DNMT1, DNA Methyltransferase 1; ACSL4, Acyl-CoA Synthetase Long-Chain Family Member 4; METTL5, Methyltransferase Like 5
